SNRPF: innate immunity interactions
Curated in InnateDB. Organism: Homo sapiens.

- EEB physically associates with SNRPF (physical association). anti bait coimmunoprecipitation, epithelial cell, prostate gland, PMID 24457600